Ortholog: major outer membrane protein P.IA
KEGG ortholog K18132
Symbol: porA

Functional classification
KEGG Orthology (KO) > Brite Hierarchies > Protein families: signaling and cellular processes > Transporters
Transporters > Other Transporters > Pores ion channels

Cross-references
COG: COG3203
TC: 1.B.1.5

References
Cervera J et al. Rectification properties and pH-dependent selectivity of meningococcal class 1 porin. Biophys J 94:1194-202 (2008) doi:10.1529/biophysj.107.116186
Sacchi CT et al. Serosubtypes and PorA types of Neisseria meningitidis serogroup B isolated in Brazil during 1997--1998: overview and implications for vaccine development. J Clin Microbiol 39:2897-903 (2001) doi:10.1128/JCM.39.8.2897-2903.2001
